EC 1.14.99.51, hercynylcysteine S-oxide synthase (SABIO-RK enzyme)
Class: Oxidoreductases > Acting on paired donors with incorporation of molecular oxygen > Miscellaneous (requires further characterization)

Reactions measured:
- L-Cysteine + O2 + Hercynine <-> H2O + S-(Hercyn-2-yl)-L-cysteine S-oxide
- O2 + gamma-L-Glutamyl-L-cysteine + Hercynine <-> H2O + N(alpha)-(L-gamma-Glutamyl)-hercynyl-L-cysteine sulfoxide